Organism: Rattus norvegicus
Source: iPTMnet
Note: the organism is that of the substrates

Substrates (phosphorylation sites) (6):
- Creb1 (cAMP responsive element binding protein 1): S119 (UniProt); PMID 1646483
- Mark2 (microtubule affinity regulating kinase 2): S91 (UniProt); S92 (UniProt); S93 (UniProt); T294 (UniProt); PMID 17442826
- Numb (NUMB, endocytic adaptor protein): S275 (UniProt); S294 (UniProt); PMID 17022975
- Sik1 (salt-inducible kinase 1): T322 (UniProt); PMID 17939993
- Syn1 (synapsin I): S9 (UniProt); PMID 10571231
- Syn2 (synapsin II): S10 (UniProt); PMID 10571231

Enzyme: CaMK1
